# Cytochalasin B
KEGG compound C19954

## Properties
  Formula: C29H37NO5
  Exact mass: 479.2672
  Mol weight: 479.61

## Classification
  Lipids > PK  Polyketides > PK11 Cytochalasins
  Natural toxins > Fungal toxins > Mycotoxins > Others

## Cross-references
  CAS: 14930-96-2
  PubChem: 135626420
  ChEBI: 23527
  LIPIDMAPS: LMPK11000002
  KNApSAcK: C00011322
  PDB-CCD: 5RH[PDBj]
